iCN718: Glycine, serine and threonine metabolism
Organism: Acinetobacter baumannii AYE
20 reactions and 37 genes.

- L-Aspartate + ATP C10H12N5O13P3 => 4-Phospho-L-aspartate + ADP C10H12N5O10P2 in the cytosol. Aspartate kinase (EC 2.7.2.4), encoded by ABAYE_RS13010.
- 4-Phospho-L-aspartate + H+ + NADPH => L-Aspartate 4-semialdehyde + NADP+ + Phosphate in the cytosol. Aspartate-semialdehyde dehydrogenase (EC 1.2.1.11), encoded by ABAYE_RS16640.
- ATP C10H12N5O13P3 + L-Homoserine => ADP C10H12N5O10P2 + H+ + O-Phospho-L-homoserine in the cytosol. Homoserine kinase (EC 2.7.1.39), encoded by ABAYE_RS01740.
- H2O + O-Phospho-L-homoserine => Phosphate + L-Threonine in the cytosol. Threonine synthase (EC 4.2.3.1), encoded by ABAYE_RS17570.
- ATP C10H12N5O13P3 + L-Threonine + TRNA(Thr) => AMP C10H12N5O7P + Diphosphate + L-Threonyl-tRNA(Thr) in the cytosol. Threonyl-tRNA synthetase (EC 6.1.1.3), encoded by ABAYE_RS15805.
- L-Threonine => 2-Oxobutanoate + Ammonium in the cytosol. L-threonine deaminase (EC 4.3.1.19), encoded by ABAYE_RS04015 or ABAYE_RS05860 or ABAYE_RS08570.
- 3-Phospho-D-glycerate + NAD+ => 3-Phosphohydroxypyruvate + H+ + NADH in the cytosol. Phosphoglycerate dehydrogenase (EC 1.1.1.95), encoded by ABAYE_RS02190.
- 3-Phosphohydroxypyruvate + L-Glutamate => 2-Oxoglutarate + O-Phospho-L-serine in the cytosol. Phosphoserine transaminase (EC 2.6.1.52), encoded by ABAYE_RS04905.
- L-2,4-Diaminobutanoate + 2-Oxoglutarate + 2 H+ => L-Aspartate 4-semialdehyde + L-Glutamate in the cytosol. DABAAT (EC 2.6.1.76), encoded by ABAYE_RS05585.
- H2O + O-Phospho-L-serine => Phosphate + L-Serine in the cytosol. Phosphoserine phosphatase (L-serine) (EC 3.1.3.3), encoded by ABAYE_RS01030.
- L-Serine <=> Ammonium + Pyruvate in the cytosol. L-serine deaminase (EC 4.3.1.15, 4.3.1.19, 4.3.1.17), encoded by ABAYE_RS11985 or (ABAYE_RS04015 or ABAYE_RS05860 or ABAYE_RS08570).
- D-Serine <=> Ammonium + Pyruvate in the cytosol. D-serine deaminase (EC 4.3.1.18), encoded by ABAYE_RS14065.
- ATP C10H12N5O13P3 + L-Serine + TRNA(Ser) => AMP C10H12N5O7P + Diphosphate + L-Seryl-tRNA(Ser) in the cytosol. Seryl-tRNA synthetase (EC 6.1.1.11), encoded by ABAYE_RS04335.
- L-Serine + 5,6,7,8-Tetrahydrofolate <=> Glycine + H2O + 5,10-Methylenetetrahydrofolate in the cytosol. Glycine hydroxymethyltransferase, reversible (EC 2.1.2.1), encoded by ABAYE_RS12920 or ABAYE_RS13245.
- ATP C10H12N5O13P3 + Glycine + TRNA(Gly) => AMP C10H12N5O7P + Glycyl-tRNA(Gly) + Diphosphate in the cytosol. Glycyl-tRNA synthetase (EC 6.1.1.14), encoded by ABAYE_RS02355 and ABAYE_RS02360.
- Betaine aldehyde + H2O + NAD+ => Glycine betaine + 2 H+ + NADH in the cytosol. Betaine-aldehyde dehydrogenase (EC 1.2.1.8), encoded by ABAYE_RS05790 or ABAYE_RS14295.
- Betaine aldehyde + FAD + H2O => FADH2 + Glycine betaine + 2 H+ in the cytosol. BEF, encoded by ABAYE_RS14300.
- Aminoacetone + O2 <=> Hydrogen peroxide + Methylglyoxal + Ammonia in the cytosol. CAOPT, encoded by tynA [ABAYE_RS08870].
- H+ + Methylglyoxal + NADPH => Acetol cytosol + NADP+ in the cytosol. Aldose reductase (methylglyoxal) (EC 1.1.1.-), encoded by ABAYE_RS00775 or ABAYE_RS01085 or ABAYE_RS02940 or ABAYE_RS07200 or ABAYE_RS12975 or ABAYE_RS13055 or ABAYE_RS13080 or ABAYE_RS13105 or ABAYE_RS14190 or ABAYE_RS15895 or ABAYE_RS16800.
- Dihydrolipoyl carrier protein LarG + NAD+ => H+ + Lipoyl carrier protein LarG + NADH in the cytosol. Dihydrolipoamide dehydrogenase, encoded by ABAYE_RS03080 or ABAYE_RS04445 or ABAYE_RS09970.

Genes: ABAYE_RS13010, ABAYE_RS16640, ABAYE_RS01740, ABAYE_RS17570, ABAYE_RS02190, ABAYE_RS15805, ABAYE_RS11985, ABAYE_RS04015, ABAYE_RS05860, ABAYE_RS08570, ABAYE_RS04335, ABAYE_RS05585, ABAYE_RS02355, ABAYE_RS02360, ABAYE_RS14065, ABAYE_RS05790, ABAYE_RS14295, ABAYE_RS14300, tynA, ABAYE_RS12920, ABAYE_RS13245, ABAYE_RS04905, ABAYE_RS01030, ABAYE_RS03080, ABAYE_RS04445, ABAYE_RS09970, ABAYE_RS00775, ABAYE_RS01085, ABAYE_RS02940, ABAYE_RS07200, ABAYE_RS12975, ABAYE_RS13055, ABAYE_RS13080, ABAYE_RS13105, ABAYE_RS14190, ABAYE_RS15895, ABAYE_RS16800